Rescinnamine Action Pathway
Source: PathBank, through Pathway Commons. Organism: Homo sapiens.
The pairs below are inferred automatically from reactions and complexes. Any citations are for those, not for the pair itself.

Network:
REN catalyses a step that precedes the step catalysed by ACE.
Angiotensin I is consumed under control of ACE.
Angiotensin I is used to produce Ile(5)-angiotensin II.
ACE controls production of Ile(5)-angiotensin II.
REN controls production of Angiotensin I.

Genes (2): ACE, REN
Small molecules (2): Angiotensin I; Ile(5)-angiotensin II